OptFlux repository model iLB1027: Fatty acid biosynthesis, mitochondria
Organism: an organism that the file does not name
32 reactions and 7 genes.
The model file names no subsystems; reactions are grouped by the subsystem or pathway that their identifiers have in BiGG, VMH, KEGG or MetaCyc, so a group may be only a fragment of its pathway.

1. (3Z)-butenoyl-CoA isomerase (BUT3ZI_m)
   3-Butenoyl-CoA -> (2E)-butenoyl-CoA (Crotonyl-CoA)  (mitochondrion)
   Genes: G_301332

2. Proteolysis of btnccp, mitochondria (BTNCCPP_m)
   H2O + Holo-[carboxylase] -> Apo-[carboxylase] (no lys residue) + Biocytin  (mitochondrion)

3. accp formation, mitochondria (ACCPF_m)
   L-Lysine + Apo-[carboxylase] (no lys residue) -> H2O + Apo-[carboxylase] + H+  (mitochondrion)

4. 3-oxoacyl-[acyl-carrier-protein] reductase (C4:0 forming)(mitochondrial) (3OAR40_m), EC 1.1.1.100
   Acetoacetyl-[acyl-carrier protein] + NADPH + H+ -> (3R)-3-Hydroxybutanoyl-[acyl-carrier protein] + NADP+  (mitochondrion)
   Genes: G_301512

5. 3-hydroxyacyl-[acyl-carrier-protein] dehydratase (C4:1(2E) forming)(mitochondrial) (3HAD41_m)
   (3R)-3-Hydroxybutanoyl-[acyl-carrier protein] -> H2O + (2E)-butenoyl-[acyl-carrier protein]  (mitochondrion)
   Genes: G_303733

6. Enoyl-[acyl-carrier-protein] reductase (NADH) (C4:0 forming)(mitochondrial) (EAR40_m)
   NADH + (2E)-butenoyl-[acyl-carrier protein] + H+ -> Butyryl-[acyl-carrier protein] + NAD+  (mitochondrion)
   Genes: G_304487

7. 3-oxoacyl-[acyl-carrier-protein] synthase (C6:0 forming)(mitochondrial) (3OAS60_m), EC 2.3.1.86
   Butyryl-[acyl-carrier protein] + Malonyl-[acyl-carrier protein] + H+ -> Acyl-carrier protein + CO2 + 3-oxo-hexanoyl-[acyl carrier protein]  (mitochondrion)
   Genes: G_301561

8. 3-oxoacyl-[acyl-carrier-protein] reductase (C6:0 forming)(mitochondrial) (3OAR60_m), EC 1.1.1.100, 2.3.1.-, 2.3.1.85
   NADPH + 3-oxo-hexanoyl-[acyl carrier protein] + H+ -> NADP+ + 3-Hydroxyhexanoyl-[acyl carrier protein]  (mitochondrion)
   Genes: G_301512

9. 3-hydroxyacyl-[acyl-carrier-protein] dehydratase (C6:1(2E) forming)(mitochondrial) (3HAD61_m)
   3-Hydroxyhexanoyl-[acyl carrier protein] -> H2O + (2E)-hexenoyl-[acyl-carrier protein]  (mitochondrion)
   Genes: G_303733

10. Enoyl-[acyl-carrier-protein] reductase (NADH) (C6:0 forming)(mitochondrial) (EAR60_m)
   NADH + (2E)-hexenoyl-[acyl-carrier protein] + H+ -> Hexanoyl-[acyl-carrier protein] (C6:0) + NAD+  (mitochondrion)
   Genes: G_304487

11. 3-oxoacyl-[acyl-carrier-protein] synthase (C8:0 forming)(mitochondrial) (3OAS80_m), EC 2.3.1.86
   Hexanoyl-[acyl-carrier protein] (C6:0) + Malonyl-[acyl-carrier protein] + H+ -> 3-oxo-octyl-[acyl carrier protein] + Acyl-carrier protein + CO2  (mitochondrion)
   Genes: G_301561

12. 3-oxoacyl-[acyl-carrier-protein] reductase (C8:0 forming)(mitochondrial) (3OAR80_m), EC 1.1.1.100, 2.3.1.-, 2.3.1.85
   3-oxo-octyl-[acyl carrier protein] + NADPH + H+ -> 3-hydroxyoctanoyl-[acyl carrier protein] + NADP+  (mitochondrion)
   Genes: G_301512

13. 3-hydroxyacyl-[acyl-carrier-protein] dehydratase (C8:1(2E) forming)(mitochondrial) (3HAD81_m)
   3-hydroxyoctanoyl-[acyl carrier protein] -> (2E)-octenoyl-[acyl-carrier protein] + H2O  (mitochondrion)
   Genes: G_303733

14. Enoyl-[acyl-carrier-protein] reductase (NADH) (C8:0 forming)(mitochondrial) (EAR80_m)
   (2E)-octenoyl-[acyl-carrier protein] + NADH + H+ -> Octanoyl-[acyl-carrier protein] (C8:0) + NAD+  (mitochondrion)
   Genes: G_304487

15. 3-oxoacyl-[acyl-carrier-protein] synthase (C10:0 forming)(mitochondrial) (3OAS100_m), EC 2.3.1.86
   Malonyl-[acyl-carrier protein] + Octanoyl-[acyl-carrier protein] (C8:0) + H+ -> 3-oxo-decyl-[acyl carrier protein] + Acyl-carrier protein + CO2  (mitochondrion)
   Genes: G_301561

16. 3-oxoacyl-[acyl-carrier-protein] reductase (C10:0 forming)(mitochondrial) (3OAR100_m), EC 1.1.1.100, 2.3.1.-, 2.3.1.85
   3-oxo-decyl-[acyl carrier protein] + NADPH + H+ -> NADP+ + 3-hydroxydecanoyl-[acyl carrier protein]  (mitochondrion)
   Genes: G_301512

17. 3-hydroxyacyl-[acyl-carrier-protein] dehydratase (C10:1(2E) forming)(mitochondrial) (3HAD101_m)
   3-hydroxydecanoyl-[acyl carrier protein] -> (2E)-decenoyl-[acyl-carrier protein] + H2O  (mitochondrion)
   Genes: G_303733

18. Enoyl-[acyl-carrier-protein] reductase (NADH) (C10:0 forming)(mitochondrial) (EAR100_m)
   (2E)-decenoyl-[acyl-carrier protein] + NADH + H+ -> Decanoyl-[acyl-carrier protein] + NAD+  (mitochondrion)
   Genes: G_304487

19. 3-oxoacyl-[acyl-carrier-protein] synthase (C12:0 forming)(mitochondrial) (3OAS120_m), EC 2.3.1.86
   Decanoyl-[acyl-carrier protein] + Malonyl-[acyl-carrier protein] + H+ -> Acyl-carrier protein + 3-oxo-dodecyl-[acyl carrier protein] + CO2  (mitochondrion)
   Genes: G_301561

20. 3-oxoacyl-[acyl-carrier-protein] reductase (C12:0 forming)(mitochondrial) (3OAR120_m), EC 1.1.1.100, 2.3.1.-, 2.3.1.85
   NADPH + 3-oxo-dodecyl-[acyl carrier protein] + H+ -> NADP+ + 3-hydroxydodecanoyl-[acyl carrier protein]  (mitochondrion)
   Genes: G_301512

21. 3-hydroxyacyl-[acyl-carrier-protein] dehydratase (C12:1(2E) forming)(mitochondrial) (3HAD121_m), EC 4.2.1.61
   3-hydroxydodecanoyl-[acyl carrier protein] -> H2O + (2E)-dodecenoyl-[acyl-carrier protein]  (mitochondrion)
   Genes: G_303733

22. Enoyl-[acyl-carrier-protein] reductase (NADH) (C12:0 forming)(mitochondrial) (EAR120_m)
   NADH + (2E)-dodecenoyl-[acyl-carrier protein] + H+ -> Dodecanoyl-[acyl-carrier protein] + NAD+  (mitochondrion)
   Genes: G_304487

23. 3-oxoacyl-[acyl-carrier-protein] synthase (C14:0 forming)(mitochondrial) (3OAS140_m), EC 2.3.1.86
   Dodecanoyl-[acyl-carrier protein] + Malonyl-[acyl-carrier protein] + H+ -> Acyl-carrier protein + 3-oxo-tetradecyl-[acyl carrier protein] + CO2  (mitochondrion)
   Genes: G_301561

24. 3-oxoacyl-[acyl-carrier-protein] reductase (C14:0 forming)(mitochondrial) (3OAR140_m), EC 1.1.1.100, 2.3.1.-, 2.3.1.85
   3-oxo-tetradecyl-[acyl carrier protein] + NADPH + H+ -> NADP+ + 3-hydroxytetradecanoyl-[acyl carrier protein]  (mitochondrion)
   Genes: G_301512

25. 3-hydroxyacyl-[acyl-carrier-protein] dehydratase (C14:1(2E) forming)(mitochondrial) (3HAD141_m), EC 4.2.1.61
   3-hydroxytetradecanoyl-[acyl carrier protein] -> (2E)-tetradecenoyl-[acyl-carrier protein] + H2O  (mitochondrion)
   Genes: G_303733

26. Enoyl-[acyl-carrier-protein] reductase (NADH) (C14:0 forming)(mitochondrial) (EAR140_m)
   (2E)-tetradecenoyl-[acyl-carrier protein] + NADH + H+ -> Myristoyl-[acyl-carrier protein] (C14:0) + NAD+  (mitochondrion)
   Genes: G_304487

27. 3-oxoacyl-[acyl-carrier-protein] synthase (C16:0 forming)(mitochondrial) (3OAS160_m), EC 2.3.1.86
   Myristoyl-[acyl-carrier protein] (C14:0) + Malonyl-[acyl-carrier protein] + H+ -> Acyl-carrier protein + 3-oxo-hexadecanoyl-[acyl carrier protein] + CO2  (mitochondrion)
   Genes: G_301561

28. 3-oxoacyl-[acyl-carrier-protein] reductase (C16:0 forming)(mitochondrial) (3OAR160_m), EC 1.1.1.100, 2.3.1.-, 2.3.1.85
   3-oxo-hexadecanoyl-[acyl carrier protein] + NADPH + H+ -> (3R)-3-Hydroxypalmitoyl-[acyl-carrier protein] + NADP+  (mitochondrion)
   Genes: G_301512

29. 3-hydroxyacyl-[acyl-carrier-protein] dehydratase (C16:1(2E) forming)(mitochondrial) (3HAD161_m), EC 4.2.1.61
   (3R)-3-Hydroxypalmitoyl-[acyl-carrier protein] -> H2O + (2E)-hexadecenoyl-[acyl-carrier protein]  (mitochondrion)
   Genes: G_303733

30. Enoyl-[acyl-carrier-protein] reductase (NADH) (C16:0 forming)(mitochondrial) (EAR160_m)
   NADH + (2E)-hexadecenoyl-[acyl-carrier protein] + H+ -> Palmitoy-[acyl-carrier protein] (C16:0) + NAD+  (mitochondrion)
   Genes: G_304487

31. fatty-acyl-ACP hydrolase (n-C16:0) (FA160ACPH_m)
   Palmitoy-[acyl-carrier protein] (C16:0) + H2O -> Acyl-carrier protein + Hexadecanoate (C16:0) + H+  (mitochondrion)
   Genes: G_306188

32. long-chain acyl-CoA synthetase (16:0) (FACOAL_160_m)
   ATP + Hexadecanoate (C16:0) + CoA -> AMP + Diphosphate + Palmitoyl-CoA (C16:0)  (mitochondrion)
   Genes: G_311515